Organism: Shewanella pealeana (strain ATCC 700345 / ANG-SQ1)

Sub-pathway: L-serine from 3-phospho-D-glycerate
Step 2 of 3: Phosphoserine aminotransferase, gene serC (Spea_2069), UniProt A8H4A2, EC 2.6.1.52
  O-phospho-L-serine + 2-oxoglutarate = 3-phosphooxypyruvate + L-glutamate [RHEA:14329]
  4-(phosphooxy)-L-threonine + 2-oxoglutarate = (R)-3-hydroxy-2-oxo-4-phosphooxybutanoate + L-glutamate [RHEA:16573]
  Cofactors: pyridoxal 5'-phosphate
  Location: Cytoplasm
  Evidence for the pathway: by sequence model

Pathway: L-serine biosynthesis (amino-acid biosynthesis) in Shewanella pealeana (strain ATCC 700345 / ANG-SQ1).
